Left side:
- an N(4)-{beta-D-GlcNAc-(1->2)-alpha-D-Man-(1->3)-[alpha-D-Man-(1->6)]-beta-D-Man-(1->4)-beta-D-GlcNAc-(1->4)-beta-D-GlcNAc}-L-asparaginyl-[protein]: GENERIC:14369; reactive part an N(4)-{beta-D-GlcNAc-(1->2)-alpha-D-Man-(1->3)-[alpha-D-Man-(1->6)]-beta-D-Man-(1->4)-beta-D-GlcNAc-(1->4)-beta-D-GlcNAc}-L-Asn residue (CHEBI:60615)
- H2O [water]: CHEBI:15377; formula H2O, charge 0; SMILES O
Right side:
- an N(4)-{alpha-D-Man-(1->3)-[alpha-D-Man-(1->6)]-beta-D-Man-(1->4)-beta-D-GlcNAc-(1->4)-beta-D-GlcNAc}-L-asparaginyl-[protein]: GENERIC:20307; reactive part an N(4)-{alpha-D-Man-(1->3)-[alpha-D-Man-(1->6)]-beta-D-Man-(1->4)-beta-D-GlcNAc-(1->4)-beta-D-GlcNAc}-L-Asn residue (CHEBI:144321)
- N-acetyl-D-glucosamine: CHEBI:506227; formula C8H15NO6, charge 0; SMILES CC(=O)N[C@H]1C(O)O[C@H](CO)[C@@H](O)[C@@H]1O
Reaction SMILES (left to right): *N[C@@H](CC(=O)N[C@@H]1O[C@H](CO)[C@@H](O[C@@H]2O[C@H](CO)[C@@H](O[C@@H]3O[C@H](CO[C@H]4O[C@H](CO)[C@@H](O)[C@H](O)[C@@H]4O)[C@@H](O)[C@H](O[C@H]4O[C@H](CO)[C@@H](O)[C@H](O)[C@@H]4O[C@@H]4O[C@H](CO)[C@@H](O)[C@H](O)[C@H]4NC(C)=O)[C@@H]3O)[C@H](O)[C@H]2NC(C)=O)[C@H](O)[C@H]1NC(C)=O)C(*)=O.[H]O[H]>>*N[C@@H](CC(=O)NC1O[C@H](CO)[C@@H](O[C@@H]2O[C@H](CO)[C@@H](O[C@@H]3O[C@H](CO[C@H]4O[C@H](CO)[C@@H](O)[C@H](O)[C@@H]4O)[C@@H](O)[C@H](O[C@H]4O[C@H](CO)[C@@H](O)[C@H](O)[C@@H]4O)[C@@H]3O)[C@H](O)[C@H]2NC(C)=O)[C@H](O)[C@H]1NC(C)=O)C(*)=O.CC(=O)N[C@H]1C(O)O[C@H](CO)[C@@H](O)[C@@H]1O
Status: approved, chemically balanced.

Literature: PMID:36280670

These participants make up RHEA:84139: an N(4)-{beta-D-GlcNAc-(1->2)-alpha-D-Man-(1->3)-[alpha-D-Man-(1->6)]-beta-D-Man-(1->4)-beta-D-GlcNAc-(1->4)-beta-D-GlcNAc}-L-asparaginyl-[protein] + H2O = an N(4)-{alpha-D-Man-(1->3)-[alpha-D-Man-(1->6)]-beta-D-Man-(1->4)-beta-D-GlcNAc-(1->4)-beta-D-GlcNAc}-L-asparaginyl-[protein] + N-acetyl-D-glucosamine
